Organism: Pasteurella multocida (strain Pm70)

Member: Acyl carrier protein, gene acpP (PM1917), UniProt Q9CJS5
  Location: Cytoplasm
  Function: Carrier of the growing fatty acid chain in fatty acid biosynthesis.
  Evidence for the pathway: by sequence model
Member: 3-hydroxydecanoyl-[acyl-carrier-protein] dehydratase, gene fabA (PM0484), UniProt Q9CNE8, EC 4.2.1.59, 5.3.3.14
  a (3R)-hydroxyacyl-[ACP] = a (2E)-enoyl-[ACP] + H2O [RHEA:13097]
  (3R)-hydroxydecanoyl-[ACP] = (2E)-decenoyl-[ACP] + H2O [RHEA:41860]
  (2E)-decenoyl-[ACP] = (3Z)-decenoyl-[ACP] [RHEA:23568]
  Location: Cytoplasm
  Function: Necessary for the introduction of cis unsaturation into fatty acids. Catalyzes the dehydration of (3R)-3-hydroxydecanoyl-ACP to E-(2)-decenoyl-ACP and then its isomerization to Z-(3)-decenoyl-ACP. Can catalyze the dehydratase reaction for beta-hydroxyacyl-ACPs with saturated chain lengths up to 16:0, being most active on intermediate chain length (By similarity).
Member: Beta-ketoacyl-[acyl-carrier-protein] synthase III, gene fabH (PM1914), UniProt Q9CJS8, EC 2.3.1.180
  malonyl-[ACP] + acetyl-CoA + H(+) = 3-oxobutanoyl-[ACP] + CO2 + CoA [RHEA:12080]
  Location: Cytoplasm
  Evidence for the pathway: by sequence model

Pathway: fatty acid biosynthesis (lipid metabolism) in Pasteurella multocida (strain Pm70).
